A human gene variant entry

[Variations]
  mutation K58N; ClinVar: 41166; dbSNP: rs267606539
  mutation F269=; ClinVar: 41209; dbSNP: rs139407567
  mutation R304Q; ClinVar: 4893; dbSNP: rs104894190
  mutation Q14Ter; ClinVar: 4886; dbSNP: rs104894194
  mutation Y268Ter; ClinVar: 4892; dbSNP: rs121908356

[Networks]
  Cushing syndrome (nt06360)
  Mutation-inactivated AIP to AhR-mediated transcription (N00315)

[Diseases]
  Pituitary adenomas (H01102)
  Cushing syndrome (H01431)

The variant described above: AIP mutation
KEGG variant 9049v1, Homo sapiens
Type: 
Gene: AIP  aryl hydrocarbon receptor interacting protein

[References]
  Ozfirat Z and Korbonits M. AIP gene and familial isolated pituitary adenomas. Mol Cell Endocrinol 326:71-9 (2010) PMID:20457215
  Beckers A et al. Familial isolated pituitary adenomas (FIPA) and the pituitary adenoma predisposition due to mutations in the aryl hydrocarbon receptor interacting protein (AIP) gene. Endocr Rev 34:239-77 (2013) PMID:23371967
